A mathematical model

Compartments: bioreactor (size 1)

Species
- glucose: symbol Glcxt; initial 1
- acetate: symbol Ac; initial 1
- oxygen: symbol O2; initial 1
- biomass: symbol X; initial 1

Rules and equations
- lb_kin_EX_Glcxt = (-Vmax_EX_Glcxt) * Glcxt / (Km_EX_Glcxt + Glcxt)
- lb_kin_EX_O2 = -Vmax_EX_O2
- lb_EX_Ac = max(lb_fba_EX_Ac, (-Ac) / X * bioreactor / dt)
- lb_EX_X = max(lb_fba_EX_X, (-X) / X * bioreactor / dt)
- lb_EX_Glcxt = max(lb_kin_EX_Glcxt, (-Glcxt) / X * bioreactor / dt)
- lb_EX_O2 = max(lb_kin_EX_O2, (-O2) / X * bioreactor / dt)

Functions
- max(x, y) = {x if x > y; otherwise y}
- min(x, y) = {x if x < y; otherwise y}

Parameters
dt = 0.1 3600*second; ub_EX_Glcxt = 1000 10^-3 mole 3600*second^-1; ub_EX_Ac = 1000 10^-3 mole 3600*second^-1; ub_EX_O2 = 1000 10^-3 mole 3600*second^-1; ub_EX_X = 1000 10^-3 mole 3600*second^-1; lb_fba_EX_Glcxt = -10 10^-3 mole 3600*second^-1; lb_fba_EX_Ac = -1000 10^-3 mole 3600*second^-1; lb_fba_EX_O2 = -15 10^-3 mole 3600*second^-1; lb_fba_EX_X = -1000 10^-3 mole 3600*second^-1; Vmax_EX_O2 = 15 10^-3 mole 3600*second^-1; Vmax_EX_Glcxt = 10 10^-3 mole 3600*second^-1; Km_EX_Glcxt (Km_vGlcxt) = 0.015 10^-3 mole litre^-1

This is diauxic (BOUNDS) (SBML model, repository matthiaskoenig/sbmlutils).



Diauxic Growth Model
Model version: 10
BOUNDS submodel
Submodel for dynamically calculating the flux bounds. The dynamically changing flux bounds are the input to the FBA model.
Description
Dynamic Flux Balance Analysis of Diauxic Growth in Escherichia coli
The key variables in the mathematical model of the metabolic network are the glucose concentration (Glcxt), the acetate concentration (Ac), the biomass concentration (X), and the oxygen concentration (O2) in the gas phase.
This file has been produced by Matthias Koenig.
Copyright © 2017 Matthias Koenig
Redistribution and use of any part of this model, with or without modification, are permitted provided that the following conditions are met:
Redistributions of this SBML file must retain the above copyright notice, this list of conditions and the following disclaimer.
Redistributions in a different form must reproduce the above copyright notice, this list of conditions and the following disclaimer in the documentation and/or other materials provided with the distribution.